RHEA:61188: quercetin 3-O-beta-D-glucoside + UDP-beta-L-rhamnose = quercetin 3-O-beta-D-glucoside-7-O-alpha-L-rhamnoside + UDP + H(+)

Left side:
- quercetin 3-O-beta-D-glucoside [quercetin 3-O-β-D-glucopyranoside(1−)]: CHEBI:144437; formula C21H19O12, charge -1; SMILES O=c1c(O[C@@H]2O[C@H](CO)[C@@H](O)[C@H](O)[C@H]2O)c(-c2ccc(O)c(O)c2)oc2cc([O-])cc(O)c12
- UDP-beta-L-rhamnose [UDP-β-L-rhamnose(2−)]: CHEBI:83836; formula C15H22N2O16P2, charge -2; SMILES C[C@@H]1O[C@H](OP(=O)([O-])OP(=O)([O-])OC[C@H]2O[C@@H](n3ccc(=O)[nH]c3=O)[C@H](O)[C@@H]2O)[C@H](O)[C@H](O)[C@H]1O
Right side:
- quercetin 3-O-beta-D-glucoside-7-O-alpha-L-rhamnoside [petiolaroside(1−)]: CHEBI:144436; formula C27H29O16, charge -1; SMILES C[C@@H]1O[C@@H](Oc2cc([O-])c3c(=O)c(O[C@@H]4O[C@H](CO)[C@@H](O)[C@H](O)[C@H]4O)c(-c4ccc(O)c(O)c4)oc3c2)[C@H](O)[C@H](O)[C@H]1O
- UDP [UDP(3−)]: CHEBI:58223; formula C9H11N2O12P2, charge -3; SMILES O=c1ccn([C@@H]2O[C@H](COP(=O)([O-])OP(=O)([O-])[O-])[C@@H](O)[C@H]2O)c(=O)[nH]1
- H(+) [hydron]: CHEBI:15378; formula H, charge 1; SMILES [H+]
Reaction SMILES (left to right): O=C1C(O[C@@H]2O[C@H](CO)[C@@H](O)[C@H](O)[C@H]2O)=C(C2=CC=C(O)C(O)=C2)OC2=C1C(O)=CC([O-])=C2.C[C@@H]1O[C@H](OP(=O)([O-])OP(=O)([O-])OC[C@H]2O[C@@H](N3C=CC(=O)NC3=O)[C@H](O)[C@@H]2O)[C@H](O)[C@H](O)[C@H]1O>>C[C@@H]1O[C@@H](OC2=CC3=C(C(=O)C(O[C@@H]4O[C@H](CO)[C@@H](O)[C@H](O)[C@H]4O)=C(C4=CC=C(O)C(O)=C4)O3)C([O-])=C2)[C@H](O)[C@H](O)[C@H]1O.O=C1C=CN([C@@H]2O[C@H](COP(=O)([O-])OP(=O)([O-])[O-])[C@@H](O)[C@H]2O)C(=O)N1.[H+]
Status: approved, chemically balanced.
Cross-references: MetaCyc RXNQT-4161

Enzymes curated in Swiss-Prot (1 proteins, 1 organisms):
- Arabidopsis thaliana (Mouse-ear cress): UGT89C1, Flavonol 7-O-rhamnosyltransferase (Q9LNE6; physiological direction left-to-right; experimental; PMID:17314094, PMID:23549747, PMID:30893500)

Literature: PMID:12900416, PMID:23549747
